# outer membrane protein insertion porin family
KEGG ortholog K07277
Symbol: SAM50, TOB55, bamA

[Pathways]
- Mitophagy - animal (map04137)

[Functional classification]
- KEGG Orthology (KO) > Brite Hierarchies > Protein families: genetic information processing > Mitochondrial biogenesis
- KEGG Orthology (KO) > Brite Hierarchies > Protein families: signaling and cellular processes > Transporters
- Mitochondrial biogenesis > Mitochondrial protein import machinery > Outer membrane > TOB/SAM complex
- Transporters > Other transporters > Pores ion channels

[Genes in model organisms]
- Homo sapiens (human): SAMM50
- Mus musculus (house mouse): Samm50
- Drosophila melanogaster (fruit fly): CG7639
- Caenorhabditis elegans (nematode): gop-3
- Saccharomyces cerevisiae (budding yeast): SAM50
- Arabidopsis thaliana (thale cress): AT3G11070, AT5G05520, OEP80
- Escherichia coli K-12 MG1655: bamA
- Rattus norvegicus (rat): Samm50
- Danio rerio (zebrafish): samm50, samm50l
- Schizosaccharomyces pombe (fission yeast): sam50
- Oryza sativa japonica (Japanese rice): 136351067, OEP75, 4339073, 4351261
- Pseudomonas aeruginosa PAO1: opr86
- Synechocystis sp. PCC 6803: IAP75

[Cross-references]
- COG: COG4775
- GO: 0008320
- TC: 1.B.33

[References]
- Doerrler WT and Raetz CR. Loss of outer membrane proteins without inhibition of lipid export in an Escherichia coli YaeT mutant. J Biol Chem 280:27679-87 (2005) doi:10.1074/jbc.M504796200
- Hagan CL and Kahne D. The reconstituted Escherichia coli Bam complex catalyzes multiple rounds of beta-barrel assembly. Biochemistry 50:7444-6 (2011) doi:10.1021/bi2010784
